Candidate Homo sapiens genes, from OCR of the figure and alias matching: PAEP

Caption: Proposed metabolic pathway for organic acid production in A. carbonarius. The bold arrow indicates the introduced pathway; the dash arrow indicates transport across mitochondrial membrane; and multiple arrows indicate the multiple reactions omitted in the pathway map
Paper: Effects of heterologous expression of phosphoenolpyruvate carboxykinase and phosphoenolpyruvate carboxylase on organic acid production in Aspergillus carbonarius. Lei Yang, et al. J Ind Microbiol Biotechnol. 2015;42(11):1533-1545. PMC4607725, Fig. 1
Pathway figure: Proposed metabolic pathway for organic acid production in A
